Acorus calamus root Drug Metabolism (SMP0129313)

Organism: Homo sapiens
Category: Metabolic

Compounds and other labels in the diagram
Amino acids; Protein